One subsystem of Feist2014 - Geobacter metallireducens GS-15 metabolism (BioModels MODEL2204190002), a genome-scale metabolic model of Geobacter metallireducens: 2 reactions and 5 genes.

1. glycogen synthase (ADPGlc), EC 2.4.1.21
   ADPglucose -> ADP + Glycogen + H+  (cytosol)
   Genes: Gmet_3175 or Gmet_0707

2. glycogen phosphorylase, EC 2.4.1.1
   Glycogen + Phosphate -> D-Glucose 1-phosphate  (cytosol)
   Genes: Gmet_0940 or Gmet_3159 or Gmet_2767

Genes: Gmet_0940, Gmet_3159, Gmet_2767, Gmet_3175, Gmet_0707

Subsystem: Carbohydrate Metabolism